MNXR171604: reaction in the MetaNetX namespace

Reaction: acetyl-CoA (MNXM1104266) + (+)-minovincinine (MNXM747699) = CoA (MNXM727276) + (+)-echitovenine (MNXM747703)
Mass and charge balanced.

The same reaction in each source database:
- Rhea 61080: (+)-minovincinine + acetyl-CoA = (+)-echitovenine + CoA
